# LRP6
Type: protein
Organism: Homo sapiens
Identifier: O75581
Protein name: Low-density lipoprotein receptor-related protein 6

Targets:
- LRP6 up-regulates Cell_migration (phenotype). PMID 22570728
- LRP6 up-regulates the activity of GSK3B (indirect). PMID 15229249
- LRP6 up-regulates the activity of DVL1 by binding. PMID 23209147
- LRP6 down-regulates the activity of GSK3B/Axin/APC (complex) by binding. PMID 19107203
- LRP6 is a component of LPR5/6 (complex). PMID 27821587
- LRP6 down-regulates the activity of AXIN1 by relocalization. PMID 18632848, PMID 16890161, PMID 12897152
- LRP6 destabilizes GSK3B/Axin/APC (complex) by relocalization. PMID 18632848